# SIRT1
Organism: Homo sapiens
Modification: deacylation
Protein name: NAD-dependent protein deacetylase sirtuin-1

Substrates and sites (the sources may list a subunit or partner of the modifying enzyme):
TP53: Lys382 [HPRD; PMID 11672523]